MNXR137656: Fe (III) Reductase (menaquinone 7: 2H per 2 e-)

Reaction: menaquinone-7 [side 1] + 2 Fe(2+) [side 2] = 2 Fe(3+) [side 2] + menaquinol-7 [side 1]
Not balanced or not checked. Transport between compartments.
Compounds:
- menaquinone-7 (MNXM12236; chebi:44245), C46H64O2, charge 0, SMILES CC(C)=CCC/C(C)=C/CC/C(C)=C/CC/C(C)=C/CC/C(C)=C/CC/C(C)=C/CC/C(C)=C/CC1=C(C)C(=O)C2=CC=CC=C2C1=O
- Fe(2+) (MNXM1370983; chebi:29033), Fe, charge 2, SMILES [Fe+2]
- Fe(3+) (MNXM1370984; chebi:29034), Fe, charge 3, SMILES [Fe+3]
- menaquinol-7 (named as in the source reaction)

The same reaction in each source database:
- ModelSEED rxn13702 (Fe (III) Reductase (menaquinone 7: 2H per 2 e-); FER3): 2 Fe+3 [inside] + mql7 [outside] = 2 H+ [inside] + 2 Fe+2 [inside] + Menaquinone 7 [outside]
